# L13_leader regulon

Organism: Oceanobacillus iheyensis HTE831
Source: RegPrecise 3
Regulator type: RNA regulatory element
Size: 2 genes in 1 operons
Method: comparative genomics reconstruction; positions are relative to the first gene's start codon

Regulated operons:
- rplM-rpsI. Element: GCATTTTATTTCTAA... at -106 (score 41.9). Genes: rplM (OB0151): 50S ribosomal protein L13; rpsI (OB0152): SSU ribosomal protein S9p (S16e).

Biological process: Ribosome biogenesis
Regulator family: RF00555
Regulog: L13_leader - Bacillales
